C33 botryococcene (cpd24274) in ModelSEED biochemistry

formula C33H56, charge 0, mass 452.0; SMILES C=CC(C)(/C=C/C(C)CCC(C)C(=C)CCC(C)C(=C)C)CC/C=C(\C)CCC(C)C(=C)C; InChIKey GUAPAZWRZCOQGT-JQUYWNEBSA-N

MetaCyc CPD-14289

Formed in:
- S-Adenosyl-L-methionine + dimethylbotryococcene <=> S-Adenosyl-homocysteine + H+ + C33 botryococcene (rxn23571)
Consumed in:
- S-Adenosyl-L-methionine + C33 botryococcene <=> S-Adenosyl-homocysteine + H+ + C34-Botryococcenes (rxn23572)